MNXR165211: reaction in the MetaNetX namespace

Reaction: 3-decanone + H(+) + O2 + NADPH = ethyl octanoate + NADP(+) + H2O
Mass and charge balanced.
EC numbers: 1.14.13.M76

The same reaction in each source database:
- MetaCyc RXN-21012: decan-3-one + NADPH + H+ + dioxygen => ethyl octanoate + NADP+ + H2O
